Drug: Insulin (JAN/USP)
KEGG drug D00085

[Properties]
Type: Peptide
Sequence: (A chain) Gly Ile Val Glu Gln Cys Cys Thr Ser Ile Cys Ser Leu Tyr Gln Leu Glu Asn Tyr Cys Asn (B chain) Phe Val Asn Gln His Leu Cys Gly Ser His Leu Val Glu Ala Leu Tyr Leu Val Cys Gly Glu Arg Gly Phe Phe Tyr Thr Pro Lys Thr (Disulfide bridge: A6-A11, A7-B7, A20-B19)

[Efficacy]
Antidiabetic, Insulin receptor agonist

[Targets]
INSR (CD220)

[Pathways of the targets]
Insulin signaling pathway (hsa04910)

[Interactions]
CYP induction: CYP1A2
Drug interaction

[Class]
Antidiabetic agent
DG01636  Insulin preparation

[Classification]
Drug groups > Antidiabetic agent > DG01636  Insulin preparation
Target-based classification of drugs > Protein kinases > Receptor tyrosine kinases (RTK) > INSR family > INSR (CD220)

[Comment]
Pancreas hormone
Same as: C00723

[Cross-references]
CAS: 9004-10-8
PubChem: 7847153
ChEBI: 5931
J-GLOBAL: J2.730.443E
